Nanoparticles as inducers of innate immune memory
Induction of Innate Immune Memory by Engineered Nanoparticles in Monocytes/Macrophages: From Hypothesis to Reality. Paola Italiani, et al. Front Immunol. 2020;11:566309. PMC7573069, F1

Nanoparticles as inducers of innate immune memory. Upper part: β-glucan or BCG-primed monocytes (left) have an enhanced glycolytic metabolic state and an impaired oxidative phosphorylation (OXPHOS). The tricarboxylic acid cycle (TCA) is fueled by metabolites derived from glutaminolysis, while pyruvate is mainly fermented into lactate. On the other hand, LPS-primed cells (right) preferentially use OXPHOS, and the glycolytic pathway generates pyruvate for fueling the TCA cycle. The epigenetic reprogramming occurring in β-glucan- and BCG-primed monocytes mainly encompasses histone methylation and acetylation and involves lncRNA, modifications that are lacking (or established late) in LPS-primed monocytes. NP (Au, pGr) may play a role in the induction and modulation of innate immune memory by regulating epigenetic and metabolic reprogramming of innate immune cells (dashed arrows). Lower part: BCG-primed monocytes (left) show an increased reactivity after a subsequent exposure to LPS. When monocytes are primed with BCG in the presence of Au NP, they show a reduced reactivity (right). Thus, Au NP are able to reduce the BCG-induced memory response in human primary monocytes by shifting the memory effect from potentiation/trained immunity to tolerance. By contrast, pGr (left) is able to prime directly murine BMDM, which responds to a subsequent LPS challenge with a potentiated reaction.
